# Endotoxic shock
Organism: Homo sapiens
Source: DisGeNet, disease

Members (6):
AQP1, C5AR1, GC, HLA-DRA, NOS2, TNF